RHEA:20561: hydroxypyruvate decarboxylase

Enzyme classification: EC 4.1.1.40, hydroxypyruvate decarboxylase
Equation: 3-hydroxypyruvate + H(+) = glycolaldehyde + CO2
Left side:
- 3-hydroxypyruvate: CHEBI:17180; formula C3H3O4, charge -1; SMILES O=C([O-])C(=O)CO
- H(+) [hydron]: CHEBI:15378; formula H, charge 1; SMILES [H+]
Right side:
- glycolaldehyde: CHEBI:17071; formula C2H4O2, charge 0; SMILES O=CCO
- CO2 [carbon dioxide]: CHEBI:16526; formula CO2, charge 0; SMILES O=C=O
Reaction SMILES (left to right): O=C([O-])C(=O)CO.[H+]>>[H]C(=O)CO.O=C=O
Status: approved, chemically balanced.
Gene Ontology function: GO:0047997 hydroxypyruvate decarboxylase activity
Cross-references: MetaCyc HYDROXYPYRUVATE-DECARBOXYLASE-RXN; KEGG R01393

Literature: PMID:14186730
